Reaction: (3E)-undec-3-enoyl-CoA (MNXM147382) + NADP(+) (MNXM5) = (2E,4Z)-undeca-2,4-dienoyl-CoA (MNXM147742) + H(+) (MNXM1) + NADPH (MNXM738702)
Mass and charge balanced.
Compounds:
- (3E)-undec-3-enoyl-CoA (MNXM147382; metacycM:CPD-15655), C32H50N7O17P3S, charge -4, SMILES CCCCCCC/C=C/CC(=O)SCCNC(=O)CCNC(=O)[C@H](O)C(C)(C)COP(=O)([O-])OP(=O)([O-])OC[C@H]1O[C@@H](N2C=NC3=C2N=CN=C3N)[C@H](O)[C@@H]1OP(=O)([O-])[O-]
- NADP(+) (MNXM5; chebi:58349), C21H25N7O17P3, charge -3, SMILES NC(=O)C1=CC=C[N+]([C@@H]2O[C@H](COP(=O)([O-])OP(=O)([O-])OC[C@H]3O[C@@H](N4C=NC5=C4N=CN=C5N)[C@H](OP(=O)([O-])[O-])[C@@H]3O)[C@@H](O)[C@H]2O)=C1
- (2E,4Z)-undeca-2,4-dienoyl-CoA (MNXM147742; metacycM:CPD-15654), C32H48N7O17P3S, charge -4, SMILES CCCCCC/C=C\C=C\C(=O)SCCNC(=O)CCNC(=O)[C@H](O)C(C)(C)COP(=O)([O-])OP(=O)([O-])OC[C@H]1O[C@@H](N2C=NC3=C2N=CN=C3N)[C@H](O)[C@@H]1OP(=O)([O-])[O-]
- H(+) (MNXM1; mnx:PROTON), H, charge 1, SMILES [H+]
- NADPH (MNXM738702; chebi:57783), C21H26N7O17P3, charge -4, SMILES NC(=O)C1=CN([C@@H]2O[C@H](COP(=O)([O-])OP(=O)([O-])OC[C@H]3O[C@@H](N4C=NC5=C4N=CN=C5N)[C@H](OP(=O)([O-])[O-])[C@@H]3O)[C@@H](O)[C@H]2O)C=CC1

The same reaction in each source database:
- MetaCyc: (3E)-undec-3-enoyl-CoA + NADP+ <= (2E,4Z)-undeca-2,4-dienoyl-CoA + NADPH + H+
- ModelSEED: NADPH + H+ + 2-trans, 4-cis-undecadienoyl-CoA = NADP + (3E)-undec-3-enoyl-CoA

Names: 2,4-dienoyl-CoA reductase [(3E)-enoyl-CoA-producing]
EC numbers: 1.3.1.124 (2,4-dienoyl-CoA reductase [(3E)-enoyl-CoA-producing])
Source identifiers: MetaCyc RXN-14776, ModelSEED rxn45576
MetaNetX MNXR118914
